Pathway figure: Pathways of Phosphatidylcholine BiosynthesisEnzymes are indicated by numbers as defined below
Paper: Mutations in PCYT1A, Encoding a Key Regulator of Phosphatidylcholine Metabolism, Cause Spondylometaphyseal Dysplasia with Cone-Rod Dystrophy. Julie Hoover-Fong, et al. Am J Hum Genet. 2014 Jan 2;94(1):105-112. PMC3882727, F4

Caption: Pathways of Phosphatidylcholine BiosynthesisEnzymes are indicated by numbers as defined below. Choline (Cho) is transported from the extracellular fluid across the plasma membrane by Na+-dependent, ATP-requiring choline transporter-like proteins (1). Free intracellular choline is phosphorylated by choline kinase (2) to produce phosphocholine (P-Cho). The latter is converted to cytidine-diphosphate choline (CDP-Cho) in a reaction catalyzed by phosphocholine cytidylyltransferase (CCTα, 3). CDP-choline is esterified with diacylglycerol (DAG) to phosphatidylcholine (PtdCho) in reactions catalyzed either by cholinephosphotransferase (4) or choline/ethanolaminephosphotransferase (5). PtdCho is converted to lyso-phosphatidylcholine (Lyso-PtdCho) by phospholipase A (6) which, in turn, is converted back to PtdCho, in a reaction catalyzed by acylglycerophosphate acyltransferase (7). In mammals, a second pathway of PtdCho synthesis is limited to liver, where PtdCho is synthesized from phosphatidylethanolamine (Ptd-Eth) in a series of methylation reactions catalyzed by phosphatidylethanolamine N-methyltransferase (8) with S-adenosylmethionine (SAM) as the methyl donor. The red rectangle indicates the position of the block in PtdCho synthesis caused by deficiency of CCT.
